# Doconazole (USAN/INN)
KEGG drug D03883

Properties
* Formula: C26H22Cl2N2O3
* Exact mass: 480.1007
* Mol weight: 481.37

Efficacy
* Antifungal

Targets
* sterol 14alpha-demethylase

Class
* Antifungal
* DG01883  Imidazole antifungal

Classification
* Drug groups > Antifungal > DG01883  Imidazole antifungal
* Antimicrobials > Antifungals > Ergosterol biosynthesis inhibitor > Imidazole

Comment
* Imidazole derivative

Cross-references
* CAS: 59831-63-9
* PubChem: 17397967
* ChEBI: 177755
* LigandBox: D03883
* J-GLOBAL: J244.927G
